Gene list: JAIN_A3L5-TRANSGENE_DN
Species: Arabidopsis thaliana
Database: PlantGSEA
Description: Downregulated in A3L5 transgenic line (Table S2 PubmedID:17116242)
Collection: Literature

Genes (105):
CORI3, BGLU6, FAS2, NEET, AAH, PHT1;4, AT1G51920, AT1G13470, ChiC, SBT3.12, CYP81H1, ABCC4, AT5G55450, AT1G52000, SAPX, AT3G51450, AT3G16700, AT3G17130, LHCB4.3, PTR1, ACR1, AT1G26530, AGAL1, AT1G13650, FRUCT5,
CW9, AT2G45220, AT3G29410, AT5G47550, TIN1, AIR12, AT2G03020, AT5G45310, WAK1, BGLU18, EXPA8, AT2G43620, AT5G38020, AT4G12280, AT3G10020, CYP71A13, AT2G21130, AT1G76530, RING1, AT2G27540, ABCI8, AT5G51470, AT5G15360, AT2G40960, AT5G35940,
AT3G61870, AT1G02300, AT1G19960, MES10, AT4G21650, AT5G04380, MES16, AT5G17100, AT2G41090, AT1G62770, SULTR2;1, FUT13, AAP6, AT1G18980, PCC1, NRT2.7, AT1G08310, IGMT1, DES1, AT2G35820, PR1, AT3G48640, AT1G62250, AT1G50950, BGL2,
AT3G56160, LURP1, HEMA1, FSD1, NAC016, G6PD4, ERS, AT1G12080, SIS, AT1G26390, PDE327, EDS16, AT2G36885, SRG3, OCT4, PNP-A, CAT3, PBS3, PRA1.F1, NDP1, ASN1, CRK13, AT4G12980, AT3G23910, AT4G19470,
DCF, KUP9, FAR1, SPX1, AT3G28270
